Dihydrolipoyllysine-residue acetyltransferase component of pyruvate dehydrogenase complex, mitochondrial (gene DLAT, UniProt P10515, HMDBP00055, locus 11q23.1); also called 70 kDa mitochondrial autoantigen of primary biliary cirrhosis, Dihydrolipoamide acetyltransferase component of pyruvate dehydrogenase complex, M2 antigen complex 70 kDa subunit, PBC, PDC-E2, PDCE2, Pyruvate dehydrogenase complex component E2

Organism: Homo sapiens
Type: enzyme
EC: 2.3.1.12
Location: Mitochondrion matrix
General function: Involved in acyltransferase activity
Specific function: The pyruvate dehydrogenase complex catalyzes the overall conversion of pyruvate to acetyl-CoA and CO(2), and thereby links the glycolytic pathway to the tricarboxylic cycle.
Domains: Biotin_lipoyl (PF00364), 2-oxoacid_dh (PF00198), E3_binding (PF02817)

Reactions
reaction R00209 (experimental data)
Acetyl-CoA+enzyme N(6)-(dihydrolipoyl)lysine = Coenzyme A+enzyme N(6)-(S-acetyldihydrolipoyl)lysine (experimental data)
Acetyl-CoA+Enzyme N6-(dihydrolipoyl)lysine = Coenzyme A+[Dihydrolipoyllysine-residue acetyltransferase] S-acetyldihydrolipoyllysine (experimental data; R02569)

Pathways
2-ketoglutarate dehydrogenase complex deficiency (SMP00549); Citrate cycle (TCA cycle) (map00020); Citric Acid Cycle (SMP00057); Congenital lactic acidosis (SMP00546); Fumarase deficiency (SMP00547); Glutaminolysis and Cancer (SMP02298); Glycolysis / Gluconeogenesis (map00010); Leigh Syndrome (SMP00196); Mitochondrial complex II deficiency (SMP00548); Primary hyperoxaluria II, PH2 (SMP00558); Pyruvate Decarboxylase E1 Component Deficiency (PDHE1 Deficiency) (SMP00334); Pyruvate Dehydrogenase Complex Deficiency (SMP00212); Pyruvate dehydrogenase deficiency (E2) (SMP00551); Pyruvate dehydrogenase deficiency (E3) (SMP00550); Pyruvate kinase deficiency (SMP00559); Pyruvate metabolism (map00620); Pyruvate metabolism (map00620); The oncogenic action of 2-hydroxyglutarate (SMP02291); The oncogenic action of D-2-hydroxyglutarate in  Hydroxygluaricaciduria (SMP02359); The Oncogenic Action of Fumarate (SMP02295); The oncogenic action of L-2-hydroxyglutarate in  Hydroxygluaricaciduria (SMP02358); The Oncogenic Action of Succinate (SMP02292); Warburg Effect (SMP00654)

Associated metabolites
alpha-Ketoisovaleric acid (PMID 6822537); Pyruvic acid; NAD; Acetyl-CoA; Coenzyme A; NADH; Carbon dioxide; S-Acetyldihydrolipoamide-E; (R)-Lipoic acid

Gene Ontology
Biological process: pyruvate metabolic process; acetyl-CoA biosynthetic process; glycolysis; acetyl-CoA biosynthetic process from pyruvate; regulation of acetyl-CoA biosynthetic process from pyruvate; sleep
Cellular component: mitochondrial pyruvate dehydrogenase complex
Component: macromolecular complex; protein complex; pyruvate dehydrogenase complex
Function: binding; catalytic activity; transferase activity; transferase activity, transferring acyl groups; transferase activity, transferring acyl groups other than amino-acyl groups; acyltransferase activity; acetyltransferase activity; protein binding; s-acetyltransferase activity; dihydrolipoyllysine-residue acetyltransferase activity
Molecular function: dihydrolipoyllysine-residue acetyltransferase activity
Process: metabolic process; cellular metabolic process; organic acid metabolic process; oxoacid metabolic process; carboxylic acid metabolic process; monocarboxylic acid metabolic process; pyruvate metabolic process

References
PMID 19608861, PMID 16554811, PMID 3174635, PMID 3191998, PMID 9649469, PMID 16049940, PMID 15861126, PMID 17532006, PMID 17683942